Fuentealb2016 - Genome-scale metabolic reconstruction (iPF215) of Piscirickettsia salmonis LF-89 (BioModels MODEL1610250000): biosintesis CoA
Organism: Piscirickettsia salmonis
6 reactions and 4 genes.

- PAN (cpd00644_c0_c) + ATP => 4-phosphopantothenate + ADP (cpd00008_c0_c) in the cytoplasm. ATP:pantothenate 4'-phosphotransferase (EC 2.7.1.33), encoded by 0000000.0.peg.1090.
- 4-phosphopantothenate + CTP + L-Cysteine (cpd00084_c0_c) => CMP + (R)-4'-Phosphopantothenoyl-L-cysteine + PPi (cpd00012_c0_c) in the cytoplasm. phosphopantothenate-cysteine ligase (EC 6.3.2.5), encoded by 0000000.0.peg.545.
- H+ (cpd00067_c0_c) + (R)-4'-Phosphopantothenoyl-L-cysteine => Phosphopantetheine + CO2 (cpd00011_c0_c) in the cytoplasm. N-[(R)-4'-Phosphopantothenoyl]-L-cysteine carboxy-lyase (EC 4.1.1.36), encoded by 0000000.0.peg.545.
- Phosphopantetheine + ATP => PPi (cpd00012_c0_c) + Dephospho-CoA in the cytoplasm. ATP:pantetheine-4'-phosphate adenylyltransferase (EC 2.7.7.3), encoded by 0000000.0.peg.1004.
- Dephospho-CoA + ATP => ADP (cpd00008_c0_c) + CoA in the cytoplasm. ATP:dephospho-CoA 3'-phosphotransferase (EC 2.7.1.24), encoded by 0000000.0.peg.1631.
- 4-phosphopantothenate + L-Cysteine (cpd00084_c0_c) + ATP => AMP + (R)-4'-Phosphopantothenoyl-L-cysteine + PPi (cpd00012_c0_c) in the cytoplasm. (R)-4'-Phosphopantothenate:L-cysteine ligase (EC 6.3.2.5, 6.3.2.51), encoded by 0000000.0.peg.545.